galr2b (ZFIN:ZDB-GENE-131121-48)
GO-CAM causal activity model. Organism: Danio rerio.

Annotated activities:
- galr2b has galanin receptor activity [direct assay: PMID 24517231]